Relations of Homo sapiens PPP1R15A in Comparative Toxicogenomics Database, through Pathway Commons
This database curates links between chemicals and genes. Its gene-to-gene pairs are inferred by rule, often only because both genes are linked to the same chemical, so the cited papers may not show a direct effect.

PPP1R15A changes the state of EFEMP1 [PMID 22872678]; EIF2S1 [PMID 22872678].
PPP1R15A controls expression of ERCC5 [PMID 26338418].
PPP1R15A has its expression controlled by GPER1 [PMID 19153601]; INS [PMID 28628672]; NOG [PMID 27188386]; SQSTM1 [PMID 34678407]; TP53 [PMID 36634904].
PPP1R15A has its state changed by AQP7 [PMID 11972053, 29109149, 32406909]; AQP9 [PMID 11972053, 19341753, 29109149, 32406909]; AS3MT [PMID 28537708, 29109149, 32406909]; CTSL [PMID 23968587, 29109149, 32406909]; GSTO1 [PMID 16930657, 29109149, 32406909]; PNP [PMID 12928150, 19248796, 29109149, 32406909]; SLCO1B1 [PMID 16479312, 29109149, 32406909].
PPP1R15A is affected by (-)-citrinin [PMID 21844328]; (-)-demecolcine [PMID 23649840]; (-)-epigallocatechin 3-gallate [PMID 18851785, 22079256]; 17beta-estradiol [PMID 19153601, 20106945]; 2,2',4,4'-Tetrabromodiphenyl ether [PMID 19095052]; 2,3,7,8-tetrachlorodibenzodioxine [PMID 16697128, 20106945, 21632981, 33387578]; 2-methylcholine [PMID 21179406]; 2-palmitoylglycerol [PMID 37199045]; 3-isobutyl-1-methyl-7H-xanthine [PMID 28628672]; 4-hydroxyphenyl retinamide [PMID 20022965]; 5-(N,N-hexamethylene)amiloride [PMID 19302589]; 5-aza-2'-deoxycytidine [PMID 23300844]; 5-fluorouracil [PMID 15331170, 16709241]; Arsenic Trioxide [PMID 22521957, 25258189, 27829220]; Copper [PMID 20971185, 24690739, 25167922]; Delta(9)-tetrahydrocannabinol [PMID 21542829, 26504004, 32103029]; Didecyldimethylammonium [PMID 32763356]; L-serine [PMID 29098664]; Lactic Acid [PMID 30851411]; Licochalcone B [PMID 33647349]; Mercury [PMID 16823088]; N(alpha)-methyl-L-tryptophan [PMID 31054353]; N-acetyl-L-cysteine [PMID 29109149]; N-benzyloxycarbonyl-L-leucyl-L-leucyl-L-leucinal [PMID 19135031, 25566086, 29109149]; N-methyl-4-phenylpyridinium [PMID 16026605, 19135031, 22776087, 24810058].
PPP1R15A is affected by Nodularin [PMID 27061667]; Polystyrenes [PMID 25102311]; Resveratrol [PMID 23557933]; Rosiglitazone [PMID 17639046, 25596134]; Silver [PMID 26014281, 27131904]; Vincristine [PMID 20624997, 23649840]; Zinc deficiency [PMID 18593933]; acrylamide [PMID 32763439]; afimoxifene [PMID 19153601]; aflatoxin B1 [PMID 22100608, 27153756, 33354967]; all-trans-retinal [PMID 25331497]; amiodarone [PMID 19774075, 36586010]; antimycin A [PMID 19304788, 33512557]; aristolochic acid A [PMID 33212167]; arsenite(3-) [PMID 23123503, 29109149, 32406909]; azaspiracid [PMID 28939011]; azathioprine [PMID 22623647]; azoxystrobin [PMID 33512557]; benzene [PMID 19162166]; benzo[a]pyrene [PMID 20106945, 21569818, 21632981, 26001963, 32234424]; benzo[a]pyrene diol epoxide I [PMID 19150397, 30385349]; bis(2-chloroethyl) sulfide [PMID 25102026]; bisphenol A [PMID 20170705, 28628672, 30903817]; boric acid [PMID 27587023]; boron nitride [PMID 30644070].
PPP1R15A is affected by bortezomib [PMID 15509775, 20022965]; bromoacetate [PMID 19753638]; butan-1-ol [PMID 29432896]; butanal [PMID 26079696]; cadmium atom [PMID 21120746, 21172416, 21694771, 31738976]; cadmium dichloride [PMID 19010381, 19013231, 22110744, 25596134, 30796460]; cannabidiol [PMID 21542829, 26504004, 31801206, 33244087]; carbamazepine [PMID 24752500, 25979313]; carbonyl cyanide p-trifluoromethoxyphenylhydrazone [PMID 29109149]; chloroacetaldehyde [PMID 25596134]; chloropicrin [PMID 26352163]; cidofovir anhydrous [PMID 25596134]; cisplatin [PMID 21858171, 23300844, 27392435, 27594783]; clodronic acid [PMID 25596134]; cobalt dichloride [PMID 19320972, 19376846, 24386269, 24612858]; copper(II) sulfate [PMID 19549813]; coumestrol [PMID 19167446]; crocidolite asbestos [PMID 18687144]; crotonaldehyde [PMID 20471460]; cycloheximide [PMID 29109149]; cyclosporin A [PMID 19770486, 20106945, 21632981, 23958496, 25562108, 25596134 and 1 more]; dexamethasone [PMID 28628672]; diallyl trisulfide [PMID 34995734]; diazinon [PMID 22964155]; diclofenac [PMID 24752500].
PPP1R15A is affected by dieldrin [PMID 31068361]; dinophysistoxin 1 [PMID 28939011]; dioxygen [PMID 17914565, 25596134]; diquat [PMID 21172416, 36851058]; disodium selenite [PMID 24383545, 28161410]; disulfiram [PMID 24690739]; diuron [PMID 35967413]; dorsomorphin [PMID 27188386]; doxorubicin [PMID 27181935, 36634904]; elesclomol [PMID 18723479]; ethanol [PMID 29432896]; ethyl methanesulfonate [PMID 23649840]; fenofibrate [PMID 25596134]; fenthion [PMID 21538558]; fluvastatin [PMID 16996129]; folic acid [PMID 24657277]; formaldehyde [PMID 17938736, 20655997, 23416264, 23649840, 27664576]; gemcitabine [PMID 17039268]; hydrogen peroxide [PMID 18687144, 20044591]; hydroquinone [PMID 31256213]; ibuprofen [PMID 25596134]; indometacin [PMID 28628672]; iron dichloride [PMID 35984750]; lactacystin [PMID 19135031]; leflunomide [PMID 28988120].
PPP1R15A is affected by menadione [PMID 20044591]; metformin [PMID 25596134]; methotrexate [PMID 24657277]; methyl methanesulfonate [PMID 23649840]; methylarsonous acid [PMID 23487506]; methylisothiazolinone [PMID 31629900]; methylmercury chloride [PMID 23458150, 28001369]; methylparaben [PMID 31745603]; myristicin [PMID 24792648]; naphthoquinone [PMID 23811387]; nickel sulfate [PMID 18651567]; niclosamide [PMID 36318118]; organoselenium compound [PMID 25167922]; ozone [PMID 35430440]; p-chloromercuribenzoic acid [PMID 27188386]; paracetamol [PMID 11264010, 18346771, 18544908, 21420995, 26056430, 29067470 and 1 more]; paraquat [PMID 32680482, 35182771]; patulin [PMID 21844328, 25577197]; pentanal [PMID 26079696]; perfluorooctanoic acid [PMID 19162173, 21318169, 36326898]; pesticide [PMID 21538558]; phenobarbital [PMID 19159669]; phenylmercury acetate [PMID 27188386]; phorbol 13-acetate 12-myristate [PMID 31068361]; picoxystrobin [PMID 33512557].
PPP1R15A is affected by piroxicam [PMID 21858171]; polychlorobiphenyl [PMID 21334430]; potassium bromate [PMID 30559759]; potassium chromate [PMID 22079256]; progesterone [PMID 18037150]; quercetin [PMID 21632981, 26584763]; raloxifene hydrochloride [PMID 16497877]; rotenone [PMID 19304788, 23186747, 33512557, 36586010]; salubrinal [PMID 23690448]; sertraline [PMID 24865413]; silicon dioxide [PMID 19073995, 25351596, 25895662, 33720480]; sodium arsenite [PMID 23876855, 29301061, 34032870, 36209798, 36586010]; sorafenib [PMID 17548474]; tamibarotene [PMID 17229644]; temozolomide [PMID 31758290]; terbufos [PMID 21538558]; tert-butyl hydroperoxide [PMID 15336504]; thalidomide [PMID 20525221]; thapsigargin [PMID 9878749, 12606582, 17283163, 19135031, 20022965, 21694771 and 4 more]; troglitazone [PMID 19140230]; tunicamycin [PMID 22378314, 23741617, 24291486, 24892553, 29453283, 33545341 and 1 more]; urethane [PMID 28818685]; valproic acid [PMID 21318169, 25979313, 29154799]; zoledronic acid [PMID 16996129, 20977926].
PPP1R15A is in a complex with CSNK1E; G3BP1; TARDBP.